Relations of Homo sapiens SNORD115-42 in Comparative Toxicogenomics Database, through Pathway Commons

SNORD115-42 is affected by benzo[a]pyrene [PMID 27901495]; cadmium atom [PMID 24376830]; valproic acid [PMID 29154799].